A830082K12Rik (MGI:MGI:2443527)
GO-CAM causal activity model. Organism: Mus musculus.

Annotated activities:
- Nr2f1os acts causally upstream of or within neuron differentiation [PMID 32969152]
- Nr2f1os has no recorded molecular function [GO_REF:0000015]
Other statements:
- Nr2f1os has no recorded location [GO_REF:0000015]